Enzyme: WEE1
Species: Mus musculus
Database: iPTMnet
Note: the organism is that of the substrates

Substrates (phosphorylation sites) (2):
- Cdk1 (cyclin dependent kinase 1): Y15 (UniProt); PMID 16169490
- Cdk2 (cyclin dependent kinase 2): Y15 (UniProt); PMID 11585773
